Pathway figure: Regulation of PDE3 and PDE4 by the AKAP function of PI3KG
Paper: Functions of PDE3 Isoforms in Cardiac Muscle. Matthew Movsesian, et al. J Cardiovasc Dev Dis. 2018 Mar;5(1):10. PMC5872358, F3
Candidate Homo sapiens genes, from OCR of the figure and alias matching: ADRB2, IMMT, PRKAR1A, PRKAR1B, PRKAR2A, PRKAR2B, PRKACA, PRKACB, PRKACG, PDE3A, PDE3B, PDE4A, PDE4B, PDE4C, PDE4D, AGRP, ARTN

Caption: Regulation of PDE3 and PDE4 by the AKAP function of PI3Kγ. Left panel: Regulation of PI3Kγ and phosphodiesterase activity in healthy conditions. Upon stimulation of β-adrenergic receptors, cAMP production is promoted but simultaneously constrained by the activation of a negative feedback loop involving the scaffold function of PI3Kγ that directly binds the PKA holoenzyme containing the RII regulatory subunit as well as PDE3s and PDE4s. PKA activation leads to the phosphorylation of these phosphodiesterases and the consequent increase in their activity that, in turn, reduces cAMP levels. At the same time, PKA phosphorylates and inhibits PI3Kγ, thus blocking the classical PI3K pathway signalling. Right panel: In the absence of PI3Kγ, PKA is displaced from PDE3 and PDE4 enzymes and is unable to efficiently stimulate their activity. As a consequence, cAMP levels rise and cAMP diffuses to compartments that β-adrenergic receptor-mediated signalling does not usually affect.
